# amino-acid N-acetyltransferase
EC 2.3.1.1
Class: Transferases > Acyltransferases > Transferring groups other than aminoacyl groups
Systematic name: acetyl-CoA:L-glutamate N-acetyltransferase
Also called: N-acetylglutamate synthase; AGAS; acetylglutamate acetylglutamate synthetase; acetylglutamic synthetase; amino acid acetyltransferase; N-acetyl-L-glutamate synthetase; N-acetylglutamate synthetase

Reaction:
  acetyl-CoA + L-glutamate = CoA + N-acetyl-L-glutamate

Reactions in KEGG:
  Acetyl-CoA + L-Glutamate <=> CoA + N-Acetyl-L-glutamate (R00259)

Substrates:
  acetyl-CoA; L-glutamate

Products:
  CoA; N-acetyl-L-glutamate

Pathways:
  Arginine biosynthesis (map00220)
  Metabolic pathways (map01100)
  Biosynthesis of secondary metabolites (map01110)

Comment:
  Also acts with L-aspartate and, more slowly, with some other amino acids.

Orthologs:
  amino-acid N-acetyltransferase (argAB, K14682): Arabidopsis NAGS1, NAGS2; E. coli argA
  glutamate N-acetyltransferase / amino-acid N-acetyltransferase (argJ, K00620): budding yeast ARG7; Arabidopsis AT2G37500
  N-acetylglutamate synthase (K22476)
  bifunctional N-acetylglutamate synthase/kinase (K22478)
  N-acetylglutamate synthase (argO, K22477)
  amino-acid N-acetyltransferase (argA, K00619)
  N-acetylglutamate synthase (NAGS, K11067): human NAGS
  amino-acid N-acetyltransferase (ARG2, K00618): budding yeast ARG2
  argininosuccinate lyase / amino-acid N-acetyltransferase (argHA, K14681)

History:
  EC 2.3.1.1 created 1961

References:
  Maas WK et al. Acetylation of Glutamic Acid by Extracts of Escherichia Coli. Proc Natl Acad Sci U S A 39:1004-8 (1953) PMID:16589365
